Heme O biosynthesis in Picosynechococcus sp. (strain ATCC 27264 / PCC 7002 / PR-6) (Agmenellum quadruplicatum)

Class: Porphyrin-containing compound metabolism

Sub-pathway: heme O from protoheme
Step 1 of 1: Protoheme IX farnesyltransferase, gene ctaB (SYNPCC7002_A1160), UniProt B1XKB3, EC 2.5.1.141
  heme b + (2E,6E)-farnesyl diphosphate + H2O = Fe(II)-heme o + diphosphate [RHEA:28070]
  Location: Cell inner membrane; Multi-pass membrane protein
  Evidence for the pathway: by sequence model
